1-deoxy-D-xylulose 5-phosphate biosynthesis in Bordetella parapertussis (strain 12822 / ATCC BAA-587 / NCTC 13253)

Class: Metabolic intermediate biosynthesis

Sub-pathway: 1-deoxy-D-xylulose 5-phosphate from D-glyceraldehyde 3-phosphate and pyruvate
Step 1 of 1: 1-deoxy-D-xylulose-5-phosphate synthase, gene dxs (BPP2464), UniProt Q7W7Q0, EC 2.2.1.7
  D-glyceraldehyde 3-phosphate + pyruvate + H(+) = 1-deoxy-D-xylulose 5-phosphate + CO2 [RHEA:12605]
  Cofactors: Mg(2+), thiamine diphosphate
  Evidence for the pathway: by sequence model
